cthrc1a (ZFIN:ZDB-GENE-040808-22)
Organism: Danio rerio
Type: Gene Ontology causal activity model

Annotated activities:
- cthrc1a acts causally upstream of or within cell migration involved in gastrulation [mutant phenotype: PMID 31077712]
- cthrc1a acts causally upstream of or within epiboly involved in gastrulation with mouth forming second [mutant phenotype: PMID 31077712]
- cthrc1a acts causally upstream of or within convergent extension involved in axis elongation [mutant phenotype: PMID 31077712]
- cthrc1a acts causally upstream of or within cell adhesion [mutant phenotype: PMID 31077712]